KLK3: innate immunity interactions
Curated in InnateDB. Organism: Homo sapiens.

- FOXA1 physically associates with KLK3 gene (physical association; KLK3 DNA). chromatin immunoprecipitation assay, epithelial cell, prostate cancer cell line, PMID 25127374